L-leucine biosynthesis in Bacillus cereus (strain 03BB102)

Class: Amino-acid biosynthesis

Sub-pathway: L-leucine from 3-methyl-2-oxobutanoate
Step 1 of 4: 2-isopropylmalate synthase, gene leuA (BCA_1455), UniProt C1EMA9, EC 2.3.3.13
  3-methyl-2-oxobutanoate + acetyl-CoA + H2O = (2S)-2-isopropylmalate + CoA + H(+) [RHEA:21524]
  Cofactors: Mn(2+)
  Location: Cytoplasm
  Function: Catalyzes the condensation of the acetyl group of acetyl-CoA with 3-methyl-2-oxobutanoate (2-ketoisovalerate) to form 3-carboxy-3-hydroxy-4-methylpentanoate (2-isopropylmalate).
  Evidence for the pathway: by sequence model
Step 2 of 4: 3-isopropylmalate dehydratase large subunit, gene leuC (BCA_1457), UniProt C1EMB1, EC 4.2.1.33
  (2R,3S)-3-isopropylmalate = (2S)-2-isopropylmalate [RHEA:32287]
  Cofactors: [4Fe-4S] cluster
  Evidence for the pathway: by sequence model
Step 2 of 4: 3-isopropylmalate dehydratase small subunit, gene leuD (BCA_1458), UniProt C1EMB2, EC 4.2.1.33
  (2R,3S)-3-isopropylmalate = (2S)-2-isopropylmalate [RHEA:32287]
  Evidence for the pathway: by sequence model
